Pathway figure: Discrete Dynamics Model for the Speract-Activated Ca2+ Signaling Network Relevant to Sperm Motility
Paper: Discrete Dynamics Model for the Speract-Activated Ca2+ Signaling Network Relevant to Sperm Motility. Jesús Espinal, et al. PLoS One. 2011;6(8):e22619. PMC3156703, F1

Caption: A) Main components involved in the speract signaling pathway. The binding of speract with its receptor in the flagellar membrane triggers the cascade that produces changes in in two different forms: a sustained (tonic) increment and superimposed (supratonic) fluctuations. B) Events produced by the signaling pathway.
